GRK3 (Homo sapiens): relations recorded in PhosphoSitePlus

GRK3 changes the state of ADRB2 [PMID 2871555, 7781920, 8120045, 8514797, 8672451, 11040066 and 23 more].
GRK3 controls phosphorylation of ADRB2 [PMID 11040066, 14691047, 14722251, 16280323, 16331289, 16407241 and 16 more]; CCR5 [PMID 10085131, 11782464, 12065593, 12403770, 18753410, 21148810 and 4 more]; OPRD1 [PMID 10893226, 16135360, 17322005, 18395423, 18463167, 19344370 and 2 more]; OPRL1 [PMID 23086955, 30914485, 35504962]; SSTR2 [PMID 21330405, 21343287, 22538189, 23418396, 24565897, 24637622 and 1 more]; TBXA2R [PMID 10085139, 16956790].